Pathway figure: HERITABLE FORMS OF PULMONARY ARTERIAL HYPERTENSION
Paper: HERITABLE FORMS OF PULMONARY ARTERIAL HYPERTENSION. Eric D. Austin, et al. Semin Respir Crit Care Med. ;34(5):568-580. PMC4102304, F4
Possible Homo sapiens genes, matched automatically to the figure's text: BMP8B, TGFB1, BMP5, BMP4, BMP6, BMP7, BMPR2, TGFB2, BMP15, GDF2, BMP1, GDF3, BMP3, BMP2, GDF5, BMP8A, GDF6, TGFB3, BMP10, GDF1, GDF7

Caption: Caveolae are receptor-rich regions of the plasma membrane, populated by multiple receptor types including BMPR2 and TGFβ receptors. A delicate balance between BMPR2 pathway and TGFβ pathway signaling modulates pro-proliferative and apoptotic forces. A BMPR2 mutation, or reduced wild-type BMPR2 gene expression, may perturb this balance—perturbation may promote PAH pathogenesis. Disruption of caveolae structure or function could also disrupt cell signaling by reducing receptor density.
